Kinetic measurements of one enzymatic reaction
Rattus norvegicus: thioredoxin-disulfide reductase (EC 1.8.1.9), Txnrd1 (O89049). Source: Interactions of quinones with thioredoxin reductase: a challenge to the antioxidant role of the mammalian selenoprotein (PMID 14604985).
  - forward direction; rate law Ping Pong; recombinant; pH 7, 25 °C; kcat/Km(2,3-Dichloro-1,4-naphthoquinone) 6.1e+06 ± 8e+05 M^-1 s^-1, kcat 9.6 ± 0.3 s^-1, concentration(2,3-Dichloro-1,4-naphthoquinone) 0 to 5e-05 M

Reaction: 2 H+ + 2 NADPH + 2,3-Dichloro-1,4-naphthoquinone <-> 2 NADP+ + Dichloro-hydronaphthoquinone (SABIO-RK)
MetaNetX Reaction: MNXR129884